OptFlux repository model iWV1314: Riboflavin, FMN and FAD metabolism
Organism: an organism that the file does not name
16 reactions and 13 genes.

reaction | equation | compartment | EC | gene rule | PMID
Acid phosphatase | FMN_C17H21N4O9P -> riboflavin_C17H20N4O6 + phosphate_H3O4P | extracellular | 3.1.3.2 | AO090011000300 | -
Acid phosphatase | FMN_C17H21N4O9P -> riboflavin_C17H20N4O6 + phosphate_H3O4P | extracellular | 3.1.3.2 | AO090009000416 | -
Acid phosphatase | FMN_C17H21N4O9P -> riboflavin_C17H20N4O6 + phosphate_H3O4P | extracellular | 3.1.3.2 | AO090011000115 | -
GTP cyclohydrolase II | GTP_C10H16N5O14P3 -> 2,5-diamino-6-hydroxy-4-(5'-phosphoribosylamino)-pyrimidine_C9H16N5O8P + formate_CH2O2 + diphosphate_H4O7P2 | cytosol | 3.5.4.25 | AO090012000551 | -
Diaminohydroxyphosphoribosylaminopyrimidine deaminase | 2,5-diamino-6-hydroxy-4-(5'-phosphoribosylamino)-pyrimidine_C9H16N5O8P -> 5-amino-6-(5-phosphoribosylamino)uracil_C9H15N4O9P + NH3_H3N | cytosol | 3.5.4.26 | - | -
5-amino-6-(5-phosphoribosylamino)uracil reductase | 5-amino-6-(5-phosphoribosylamino)uracil_C9H15N4O9P + NADPH_C21H30N7O17P3 -> NADP(+)_C21H28N7O17P3 + 5-amino-6-(5'-phosphoribitylamino)uracil_C9H17N4O9P | cytosol | 1.1.1.193 | AO090206000013 | -
Pyrimidine phosphatase | H2O_H2O + 5-amino-6-(5'-phosphoribitylamino)uracil_C9H17N4O9P -> phosphate_H3O4P + 5-amino-6-ribityluracil | cytosol | 3.1.3.- | - | -
6,7-dimethyl-8-ribityllumazine synthase | 5-amino-6-ribityluracil + 2-hydroxy-3-oxobutyl phosphate_C4H9O6P -> 2 H2O_H2O + phosphate_H3O4P + 6,7-dimethyl-8-(1-D-ribityl)lumazine_C13H18N4O6 | cytosol | - | AO090003000004 | -
Riboflavin synthase | 6,7-dimethyl-8-(1-D-ribityl)lumazine_C13H18N4O6 -> 5-amino-6-ribityluracil + riboflavin_C17H20N4O6 | cytosol | 2.5.1.9 | AO090001000426 | -
Riboflavin kinase | ATP_C10H16N5O13P3 + riboflavin_C17H20N4O6 -> FMN_C17H21N4O9P + ADP_C10H15N5O10P2 | cytosol | 2.7.1.26 | AO090001000701 | -
Acid phosphatase | FMN_C17H21N4O9P -> phosphate_H3O4P + riboflavin_C17H20N4O6 | cytosol | 3.1.3.2 | AO090103000338 | -
FMN adenylyltransferase | FMN_C17H21N4O9P + ATP_C10H16N5O13P3 -> FAD_C27H33N9O15P2 + diphosphate_H4O7P2 | cytosol | 2.7.7.2 | AO090023000516 | -
Acid phosphatase | FMN_C17H21N4O9P -> phosphate_H3O4P + riboflavin_C17H20N4O6 | cytosol | 3.1.3.2 | AO090103000018 | -
6,7-dimethyl-8-ribityllumazine synthase | 6,7-dimethyl-8-(1-D-ribityl)lumazine_C13H18N4O6 -> 5-amino-6-ribityluracil + riboflavin_C17H20N4O6 | cytosol | 2.5.1.9 | AO090003000004 | -
3,4-dihydroxy-2-butanone 4-phosphate synthase | D-ribulose 5-phosphate_C5H11O8P -> formate_CH2O2 + 2-hydroxy-3-oxobutyl phosphate_C4H9O6P | cytosol | - | AO090003000439 | -
GTP cyclohydrolase II | GTP_C10H16N5O14P3 -> 2,5-diamino-6-hydroxy-4-(5'-phosphoribosylamino)-pyrimidine_C9H16N5O8P + formate_CH2O2 + diphosphate_H4O7P2 | cytosol | 3.5.4.25 | AO090701000398 | -

Genes: AO090001000701, AO090001000426, AO090103000338, AO090023000516, AO090003000004, AO090011000300, AO090103000018, AO090009000416, AO090011000115, AO090012000551, AO090003000439, AO090206000013, AO090701000398